MNXR178415: RXN0-296.c

Reaction: MONOMER0-162 = PD00413 + L-tyrosine
Not balanced or not checked.
Compounds:
- MONOMER0-162 (MNXM570857; seedM:cpd29361)
- PD00413 (MNXM588833; seedM:cpd29461)
- L-tyrosine (MNXM76; chebi:58315), C9H11NO3, charge 0, SMILES [NH3+][C@@H](CC1=CC=C(O)C=C1)C(=O)[O-]

The same reaction in each source database:
- ModelSEED rxn28642 (RXN0-296.c): L-Tyrosine + PD00413 = MONOMER0-162
